# TTC21A
Organism: Homo sapiens
Identifier: A0A0B4J1Y2

Regulation collected from pathway and interaction resources:
Binding partners, no direction known: CEP76 [HuRI, IntAct; PMID 25416956, 32296183]

Intercellular roles and location: intracellular